cdca8 (ZFIN:ZDB-GENE-041114-171)
GO-CAM causal activity model. Organism: Danio rerio.

Annotated activities:
- cdca8 acts causally upstream of or within heart development [PMID 19652097]
- cdca8 has no recorded molecular function [GO_REF:0000015]